Reaction: 1,2-Diacyl-sn-glycerol(16:1(9Z)/20:5(5Z,8Z,11Z,14Z,17Z)) + Phosphatidylcholine(20:5(5Z,8Z,11Z,14Z,17Z)/16:0) = 1-20:5(5Z,8Z,11Z,14Z,17Z)-2-lysophosphatidylcholine + Triacylglycerol (16:1(9Z)/20:5(5Z,8Z,11Z,14Z,17Z)/16:0)
Not balanced or not checked.

The same reaction in each source database:
- BiGG: 1-20:5(5Z,8Z,11Z,14Z,17Z)-2-lysophosphatidylcholine + Triacylglycerol (16:1(9Z)/20:5(5Z,8Z,11Z,14Z,17Z)/16:0) = 1,2-Diacyl-sn-glycerol(16:1(9Z)/20:5(5Z,8Z,11Z,14Z,17Z)) + Phosphatidylcholine(20:5(5Z,8Z,11Z,14Z,17Z)/16:0)

Names: Phospholipid: diacylglycerol acyltransferase (16:1(9Z)/20:5(5Z,8Z,11Z,14Z,17Z)/16:0)

Source identifiers: BiGG PLDAGAT_HDE_EPA_PALM_PC_6_c
MetaNetX MNXR161345
